MNXR132562: activated protein C (thrombin-activated peptidase)

Reaction: coumarin 120 + t-Butyloxycarbonyl-Leu-Ser-Thr-Arg = t-Butyloxycarbonyl-Leu-Ser-Thr-Arg-7-Amino-4-methylcoumarin + H2O
Not balanced or not checked.
EC numbers: 3.4.21.69 (activated protein C (thrombin-activated peptidase))

The same reaction in each source database:
- SABIO-RK 14034: H2O + t-Butyloxycarbonyl-Leu-Ser-Thr-Arg-7-Amino-4-methylcoumarin = NH2Mec + t-Butyloxycarbonyl-Leu-Ser-Thr-Arg
